# Alpertine (USAN/INN)
KEGG drug D02635

Properties
- Formula: C25H31N3O4
- Exact mass: 437.2315
- Mol weight: 437.53

Efficacy
- Antipsychotic

Cross-references
- CAS: 27076-46-6
- PubChem: 17396805
- ChEBI: 177808
- LigandBox: D02635
- J-GLOBAL: J10.665H
